Relations of Homo sapiens TRIM59 in PhosphoSitePlus, through Pathway Commons

TRIM59 has its phosphorylation controlled by CDK5 [PMID 24719451, 31488827].